EC 1.3.3.5: bilirubin oxidase (BRENDA) (part 5 of 5)
Reaction: 2 bilirubin +

Protein in Albifimbria verrucaria MT-1: studied in [Tanaka 1983]; Q12737 [Mizutani 2010]
Natural substrates and products in Albifimbria verrucaria MT-1: 2 bilirubin + O2 -> 2 biliverdin + 2 H2O [Mizutani 2010]
Substrates and products in Albifimbria verrucaria MT-1: ascorbic acid + O2 -> ? (very low activity) [Tanaka 1983]; bilirubin + O2 -> biliverdin + H2O [Tanaka 1983]; N,N-dimethyl-p-phenylenediamine + O2 -> ? [Tanaka 1983]

Protein in Albifimbria verrucaria BO3: studied in [Otsuka 2007]
Substrates and products in Albifimbria verrucaria BO3: 2,2'-azino-bis(3-ethylbenzothiazoline-6-sulfonic acid) + O2 -> ? [Otsuka 2007]; bilirubin + O2 -> biliverdin + H2O [Otsuka 2007]; o-aminophenol + O2 -> ? [Otsuka 2007]; p-phenylenediamine + O2 -> ? [Otsuka 2007]

Protein in Pyricularia oryzae ATCC MYA-4617: studied in [Durand 2012a]
Natural substrates and products in Pyricularia oryzae ATCC MYA-4617: 2 bilirubin + O2 -> 2 biliverdin + 2 H2O [Durand 2012a]
Substrates and products in Pyricularia oryzae ATCC MYA-4617: 2 bilirubin + O2 -> 2 biliverdin + 2 H2O (substrate conjugated bilirubin) [Durand 2012a]; 2,2'-azino-di-[3-ethylbenzthiazoline-6-sulfonic acid] + O2 -> ? [Durand 2012a]; in addition to the oxidation of bilirubin to biliverdin and of biliverdin to a purple pigment, BODs utilize also the more traditional laccase substrates like 2, 2'-azino-bis (3-ethylbenzthiazoline-6-sulfonate) and syringaldazine. The enzyme is efficient in decolorizing textile dyes such as Remazol brilliant Blue R [Durand 2012a]

Protein in Thermosediminibacter oceani DSM 16646: Toce_1552 (D9RY72) [Sadeghian 2020]
Natural substrates and products in Thermosediminibacter oceani DSM 16646: 2 bilirubin + O2 -> 2 biliverdin + H2O [Sadeghian 2020]
Substrates and products in Thermosediminibacter oceani DSM 16646: 2,2'-azino-bis(3-ethylbenzothiazoline-6-sulfonic acid) + O2 -> oxidized 2,2'-azino-bis(3-ethylbenzothiazoline-6-sulfonic acid) + H2O [Sadeghian 2020]; in the presence of 2,2'-azino-bis(3-ethylbenzothiazoline-6-sulfonic acid) as the mediator, the enzyme decolorizes crystal violet, malachite green and Congo red dyes at a rate of about 36%, 63% and 71%, respectively in 2 h [Sadeghian 2020]; syringaldazine + O2 -> oxidized syringaldazine + H2O [Sadeghian 2020]

Protein in Albifimbria verrucaria ATCC24571: Q12737 [Koval 2019]
Natural substrates and products in Albifimbria verrucaria ATCC24571: 2 bilirubin + O2 -> 2 biliverdin + H2O [Koval 2019]
Substrates and products in Albifimbria verrucaria ATCC24571: 2,2'-azino-bis(3-ethylbenzothiazoline-6-sulfonic acid) + O2 -> ? [Koval 2019]; ferrocyanide + O2 -> ferricyanide + H2O [Koval 2019]; phenol 2,6-dimethoxyphenol + O2 -> ? [Koval 2019]

Protein in Albifimbria verrucaria 3.2190: studied in [Han 2012]
Natural substrates and products in Albifimbria verrucaria 3.2190: 2 bilirubin + O2 -> 2 biliverdin + 2 H2O [Han 2012]; extracellular bilirubin oxidase decolorizes indigo carmine, biosorption and biodegradation of the dye is achved with more than 98% decolorization efficiency after 7 days at 26°C. Additionally, the crude bilirubin oxidase can efficiently decolorize indigo carmine at 30°C to 50°C and pH 5.5-9.5 with dye concentrations of 50-200 mg/ml, overview [Han 2012]
Substrates and products in Albifimbria verrucaria 3.2190: the enzyme is also active with the laccase substrate 2, 2'-azino-bis (3-ethylbenzthiazoline-6-sulfonate) [Han 2012]

Protein in Paramyrothecium roridum: IFO 9531, low activity [Murao 1982]
Substrates and products in Paramyrothecium roridum: bilirubin + O2 -> biliverdin + H2O [Murao 1982]
Specific activity in Paramyrothecium roridum: 0.67 units/ml, 1 unit is defined as the equivalent amount of enzyme that reduces DELTA A at 440 nm by 1.05/min, enzyme activity in crude extracts [Murao 1982]

Protein in Striaticonidium cinctum: IFO 9950, low activity [Murao 1982]
Substrates and products in Striaticonidium cinctum: bilirubin + O2 -> biliverdin + H2O [Murao 1982]
Specific activity in Striaticonidium cinctum: 0.02 units/ml, 1 unit is defined as the equivalent amount of enzyme that reduces DELTA A at 440 nm by 1.05/min, enzyme activity in crude extracts [Murao 1982]

Protein in Myrothecium sp. IMER1: studied in [Zhang 2007]
Substrates and products in Myrothecium sp. IMER1: bilirubin + O2 -> biliverdin + H2O [Zhang 2007]; Remazol Brilliant Blue R + O2 -> ? (decolorization reaction) [Zhang 2007]

Protein in Albifimbria verrucaria IMER1: studied in [Liu 2009]
Substrates and products in Albifimbria verrucaria IMER1: decolorization and biodegradation of remazol brilliant blue R, an anthraquinone dye, by bilirubin oxidase [Liu 2009]

Protein in Albifimbria verrucaria MTCC 2140: studied in [BRENDA reference 765172]
Natural substrates and products in Albifimbria verrucaria MTCC 2140: 2 bilirubin + O2 -> 2 biliverdin + H2O [BRENDA reference 765172]

References:
[Murao 1982] Murao, S.; Tanaka, N. Isolation and identification of a microorganism producing bilirubin oxidase (1982), Agric. Biol. Chem., 46, 2031-2034.
[Tanaka 1983] Tanaka, N.; Murao, S. Difference between various copper-containing enzymes (Polyporus laccase, mushroom tyrosinase and cucumber ascorbate oxidase) and bilirubin oxidase (1983), Agric. Biol. Chem., 47, 1627-1628.
[Otsuka 2007] Otsuka, K.; Sugihara, T.; Tsujino, Y.; Osakai, T.; Tamiya, E. Electrochemical consideration on the optimum pH of bilirubin oxidase (2007), Anal. Biochem., 370, 98-106.
[Zhang 2007] Zhang, X.; Liu, Y.; Yan, K.; Wu, H. Decolorization of anthraquinone-type dye by bilirubin oxidase-producing nonligninolytic fungus Myrothecium sp. IMER1 (2007), J. Biosci. Bioeng., 104, 104-110.
[Mizutani 2010] Mizutani, K.; Toyoda, M.; Sagara, K.; Takahashi, N.; Sato, A.; Kamitaka, Y.; Tsujimura, S.; Nakanishi, Y.; Sugiura, T.; Yamaguchi, S.; Kano, K.; Mikami, B. X-ray analysis of bilirubin oxidase from Myrothecium verrucaria at 2.3 A resolution using a twinned crystal (2010), Acta Crystallogr. Sect. F, 66, 765-770.
[Liu 2009] Liu, Y.; Huang, J.; Zhang, X. Decolorization and biodegradation of remazol brilliant blue R by bilirubin oxidase (2009), J. Biosci. Bioeng., 108, 496-500.
[Durand 2012a] Durand, F.; Gounel, S.; Kjaergaard, C.H.; Solomon, E.I.; Mano, N. Bilirubin oxidase from Magnaporthe oryzae: an attractive new enzyme for biotechnological applications (2012), Appl. Microbiol. Biotechnol., 96, 1489-1498.
[Han 2012] Han, X.; Zhao, M.; Lu, L.; Liu, Y. Purification, characterization and decolorization of bilirubin oxidase from Myrothecium verrucaria 3.2190 (2012), Fungal Biol., 116, 863-871.
[BRENDA reference 765172] BRENDA reference 765172 
[Sadeghian 2020] Sadeghian, I.; Rezaie, Z.; Rahmatabadi, S.; Hemmati, S. Biochemical insights into a novel thermo/organo tolerant bilirubin oxidase from Thermosediminibacter oceani and its application in dye decolorization (2020), Process Biochem., 88, 38-50 .
[Koval 2019] Koval, T.; Svecova, L.; Ostergaard, L.H.; Skalova, T.; Duskova, J.; Hasek, J.; Kolenko, P.; Fejfarova, K.; Stransky, J.; Trundova, M.; Dohnalek, J. Trp-His covalent adduct in bilirubin oxidase is crucial for effective bilirubin binding but has a minor role in electron transfer (2019), Sci. Rep., 9, 13700 .